Possible Homo sapiens genes, matched automatically to the figure's text: PRKAG2, PRKAA1, PRKAA2, PRKAB1, PRKAB2, PRKAG1, PRKAG3, MAP1LC3A

Caption: Schematic representation of the PAAR response and PASE in comparison to canonical autophagy and related pathways. (a) During starvation or stress conditions, autophagy is upregulated through a signalling pathway involving AMPK and mTORC1. Autophagosomes, double‐membrane vesicles, engulf cytosolic substrates. Activation of the ULK1 complex activates PI phosphorylation to PI3P in the candidate membrane by a class III PI3K complex (PI3KC3). This recruits downstream effectors and eventually two ubiquitin‐like conjugation systems that process and lipidate LC3 to a PE in the autophagosome membrane. This leads to elongation and closure of the autophagosome membrane. Subsequently, fusion with lysosomes leads to digestion of autophagosome contents. (b) LC3‐associated phagocytosis (LAP) is an autophagy‐related mechanism that leads to direct labelling of a single‐membrane phagosome with autophagy proteins. PI3P and the production of ROS lead to recruitment of the ubiquitin‐like conjugation systems and thus to LC3 integration into the phagosome membrane, to lysosome fusion and degradation of the phagosome contents. In contrast to canonical autophagy, LAP is independent of the ULK1 complex. (c) When Plasmodium parasites infect cells, they invaginate the host cell membrane, thus forming a parasitophorous vacuole (PV). This relies on discharge of proteins from apical organelles called rhoptries (red). Rhoptry proteins form a moving junction that sieves host cell membrane proteins during vacuole formation. The PV membrane (PVM) is heavily remodelled by the parasite and contains pores. During the PAAR response, the ubiquitin‐like conjugation systems are recruited to the Plasmodium PVM and insert LC3. In contrast to other autophagy‐related pathways, the PAAR response is independent of the ULK complex and the PI3KC3 complex. The PAAR response does not necessarily lead to elimination of the parasite, although lysosome markers are present at the PVM. (d) If parasites enter host cells without discharging their rhoptries and fail to exit or remodel their vacuole, PI3P is formed at the vacuole membrane. This leads to acquisition of lysosome markers and to acidification of the parasite. Although LC3 can be observed transiently at the vacuole membrane, its presence is not essential for efficient elimination of these parasites (adapted from (Agop‐Nersesian et al., ))
Paper: Plasmodium berghei sporozoites in nonreplicative vacuole are eliminated by a PI3P‐mediated autophagy‐independent pathway. Annina Bindschedler, et al. Cell Microbiol. 2021 Jan;23(1):e13271. PMC7757174, F6
Pathway figure: PAAR response and PASE in comparison to canonical autophagy and related pathways
